Proposed role of ABHD6 in the late endosomal/lysosomal pathway
α/β Hydrolase Domain-containing 6 (ABHD6) Degrades the Late Endosomal/Lysosomal Lipid Bis(monoacylglycero)phosphate. Maria A. Pribasnig, et al. J Biol Chem. 2015 Dec 11;290(50):29869-29881. PMC4705992, F6

Proposed role of ABHD6 in the late endosomal/lysosomal pathway. Endocytic vesicles form early endosomes in the peripheral cytoplasm that move toward the perinuclear area along microtubuli. Their conversion into LE involves the formation of BMP-containing ILVs. LE finally fuse with lysosomes to form endolysosomes (). BMP is resistant to acid hydrolysis and forms stable membrane structures within acidic organelles, promoting lipid digestion and sorting. BMP-rich ILVs of LE and endolysosomes can fuse with the limiting membrane, allowing the export of ILV contents. After back-fusion, BMP appears on the limiting membrane and is degraded by ABHD6 into LPG and FFA. Additionally, ABHD6 may counteract de novo BMP synthesis on the limiting membrane of LE.
